Compound: Hernandezine
KEGG compound C09461

## Properties
Formula: C39H44N2O7
Exact mass: 652.3149
Mol weight: 652.77

## Classification
Phytochemical compounds > Alkaloids > Alkaloids derived from tyrosine > Isoquinoline alkaloids

## Cross-references
CAS: 6681-13-6
PubChem: 11652
KNApSAcK: C00001866
NIKKAJI: J12.754J
